Text mining of the figure suggests these Homo sapiens genes: FGFR1, FGFR2, FGFR3, FGFR4, FGFRL1, FGF1, FGF2, FGF3, FGF4, FGF5, FGF6, FGF7, FGF8, FGF9, FGF10, FGF11, FGF12, FGF13, FGF14, FGF16, FGF17, FGF18, FGF19, FGF20, FGF21, FGF22, FGF23, KRAS, HRAS, NRAS, MTG1, XYLT2, SOS1, SOS2, GRB2, ZHX2, ARAF, BRAF, RAF1, MAP2K7, MAP2K1, MAP2K2, RHOA, MAPK1, MAPK3, MAPK11, MAPK12, MAPK13, MAPK14, MAPK8, MAPK9, MAPK10, EPHB2, ROCK1, ROCK2, CFL1, CFL2, DSTN, MAPT

Caption: Schematic representation of the RAS-MAPK pathway’s regulation of cytoskeletal dynamics in neurons. The signal passing is driven by FGFR activation via FRS2α and GRB2 to activate RAS-GTP. Downstream, ERK1/2 phosphorylates ROCK, stabilizing actin filaments through cofilin inactivation, while ERK-mediated tau phosphorylation disrupts microtubules; however, tau also exerts negative feedback on ERK to mitigate collapse. This pathway further modulates neurofilament phosphorylation via ERK1/2, promoting neurite retraction. RhoA-ROCK signaling integrates actin stability, while ERK’s dual roles in microtubule destabilization and self-regulation highlight the balance between cytoskeletal remodeling and structural maintenance. Red arrows: the sequence of signals activation; Red dashed arrows: the sequence of signals activation with some steps are omitted here
Paper: FGF-Mediated Axon Guidance: Role of Downstream Signaling Pathways in Cytoskeletal Control. Jiyuan Li, et al. Cells. 2025 Jun;14(11). PMC12153588, F9
Pathway figure: RAS-MAPK pathway’s regulation of cytoskeletal dynamics in neurons
